Pathway: pentose phosphate pathway
Organism: Chlamydia muridarum (strain MoPn / Nigg)

Class: Carbohydrate degradation

Sub-pathway: D-ribose 5-phosphate from D-ribulose 5-phosphate (non-oxidative stage)
Step 1 of 1: Ribose-5-phosphate isomerase A, gene rpiA (TC_0485), UniProt Q9PKI0, EC 5.3.1.6
  aldehydo-D-ribose 5-phosphate = D-ribulose 5-phosphate [RHEA:14657]
  Evidence for the pathway: by sequence model

Sub-pathway: D-glyceraldehyde 3-phosphate and beta-D-fructose 6-phosphate from D-ribose 5-phosphate and D-xylulose 5-phosphate (non-oxidative stage)
Step 2 of 3: Transaldolase, gene tal (TC_0587), UniProt Q9PK80, EC 2.2.1.2
  D-sedoheptulose 7-phosphate + D-glyceraldehyde 3-phosphate = D-erythrose 4-phosphate + beta-D-fructose 6-phosphate [RHEA:17053]
  Location: Cytoplasm
  Evidence for the pathway: by sequence model

Sub-pathway: D-ribulose 5-phosphate from D-glucose 6-phosphate (oxidative stage)
Step 1 of 3: Glucose-6-phosphate 1-dehydrogenase, gene zwf (TC_0457), UniProt Q9PKK8, EC 1.1.1.49
  D-glucose 6-phosphate + NADP(+) = 6-phospho-D-glucono-1,5-lactone + NADPH + H(+) [RHEA:15841]
  Evidence for the pathway: by sequence model
Step 2 of 3: 6-phosphogluconolactonase, gene pgl (TC_0458), UniProt Q9PKK7, EC 3.1.1.31
  6-phospho-D-glucono-1,5-lactone + H2O = 6-phospho-D-gluconate + H(+) [RHEA:12556]
Step 3 of 3: 6-phosphogluconate dehydrogenase, decarboxylating, gene gnd (TC_0333), UniProt Q9PKX7, EC 1.1.1.44
  6-phospho-D-gluconate + NADP(+) = D-ribulose 5-phosphate + CO2 + NADPH [RHEA:10116]
  Function: Catalyzes the oxidative decarboxylation of 6-phosphogluconate to ribulose 5-phosphate and CO(2), with concomitant reduction of NADP to NADPH.
  Evidence for the pathway: by similarity
